NECTIN3 (poliovirus receptor-related 3)
Signalling relations curated in SPIKE. Organism: Homo sapiens.

- Member of: NECTINs (family)
- Interacts with: PARD3 (IP) [PMID 16189514]; NECTIN1 [PMID 12011057]; PVR (IP) [PMID 16189514]; AFDN (IP) [PMID 11024295]